MNXR193222: reaction in the MetaNetX namespace

Reaction: bis(guanylyl molybdopterin) cofactor + a bis(guanylyl molybdopterin) cofactor chaperone = a [bis(guanylyl molybdopterin) cofactor chaperone]-bis(guanylyl molybdopterin) cofactor
Not balanced or not checked.
Compounds:
- bis(guanylyl molybdopterin) cofactor (MNXM1100857; metacycM:CPD-15873), C40H44MoN20O27P4S4, charge -4, SMILES NC1=NC2=C(N=CN2[C@@H]2O[C@H](COP(=O)([O-])OP(=O)([O-])OC[C@H]3O[C@H]4NC5=C(N[C@H]4C4=C3S[Mo]3(=O)(SC6=C(S3)[C@@H]3NC7=C(N=C(N)NC7=O)N[C@@H]3O[C@@H]6COP(=O)([O-])OP(=O)([O-])OC[C@H]3O[C@@H](N6C=NC7=C6N=C(N)NC7=O)[C@H](O)[C@@H]3O)S4)C(=O)NC(N)=N5)[C@@H](O)[C@H]2O)C(=O)N1
- a bis(guanylyl molybdopterin) cofactor chaperone (MNXM1136433; metacycM:Mo-bis-MGD-Chaperones)
- a [bis(guanylyl molybdopterin) cofactor chaperone]-bis(guanylyl molybdopterin) cofactor (MNXM1134475; metacycM:Loaded-Mo-bis-MGD-Chaperones), C40H44MoN20O27P4S4*, charge -4, SMILES [*][Mo]12(=O)(SC3=C(S1)[C@@H]1NC4=C(N=C(N)NC4=O)N[C@@H]1O[C@@H]3COP(=O)([O-])OP(=O)([O-])OC[C@H]1O[C@@H](N3C=NC4=C3N=C(N)NC4=O)[C@H](O)[C@@H]1O)SC1=C(S2)[C@@H]2NC3=C(N=C(N)NC3=O)N[C@@H]2O[C@@H]1COP(=O)([O-])OP(=O)([O-])OC[C@H]1O[C@@H](N2C=NC3=C2N=C(N)NC3=O)[C@H](O)[C@@H]1O

The same reaction in each source database:
- MetaCyc RXN-21562: bis(guanylyl molybdopterin) cofactor + a bis(guanylyl molybdopterin) cofactor chaperone => a [bis(guanylyl molybdopterin) cofactor chaperone]-bis(guanylyl molybdopterin) cofactor
